MNXR168913: reaction in the MetaNetX namespace

Reaction: L-threonyl-[protein] (MNXM1090235) + ATP (MNXM3) = O-phospho-L-threonyl-[protein] (MNXM1090332) + ADP (MNXM40333)
Not balanced or not checked.
Compounds:
- L-threonyl-[protein] (MNXM1090235; rheaG:11060)
- ATP (MNXM3; chebi:30616), C10H12N5O13P3, charge -4, SMILES NC1=NC=NC2=C1N=CN2[C@@H]1O[C@H](COP(=O)([O-])OP(=O)([O-])OP(=O)([O-])[O-])[C@@H](O)[C@H]1O
- O-phospho-L-threonyl-[protein] (MNXM1090332; rheaG:11605)
- ADP (MNXM40333; chebi:456216), C10H12N5O10P2, charge -3, SMILES NC1=NC=NC2=C1N=CN2[C@@H]1O[C@H](COP(=O)([O-])OP(=O)([O-])[O-])[C@@H](O)[C@H]1O
EC numbers: 2.7.11.1 (non-specific serine/threonine protein kinase); 2.7.11.11 (cAMP-dependent protein kinase); 2.7.11.12 (cGMP-dependent protein kinase); 2.7.11.13 (protein kinase C); 2.7.11.17 (calcium/calmodulin-dependent protein kinase); 2.7.11.21 (polo kinase); 2.7.11.22 (cyclin-dependent kinase); 2.7.11.24 (mitogen-activated protein kinase); 2.7.11.25 (mitogen-activated protein kinase kinase kinase); 2.7.11.34 (NEK6-subfamily protein kinase); 2.7.11.35 (CRIK-subfamily protein kinase); 2.7.11.36 (MASTL-subfamily protein kinase); 2.7.11.37 (MAST-subfamily kinase); 2.7.11.38 (NEK9 subfamily protein kinase); 2.7.11.39 (ROCK-subfamily protein kinase); 2.7.12.1 (dual-specificity kinase); 2.7.12.2 (mitogen-activated protein kinase kinase)

The same reaction in each source database:
- Rhea 46608: L-threonyl-[protein] + ATP = O-phospho-L-threonyl-[protein] + ADP + H(+)
